MNXR148526: 2-acetyl-1-alkyl-sn-glycerol acetylhydrolase

Reaction: acetate (MNXM26) + a 1-O-alkyl-sn-glycerol (MNXM728899) = a 1-O-alkyl-2-acetyl-sn-glycerol (MNXM730083) + H2O (WATER)
Not balanced or not checked.
Compounds:
- acetate (MNXM26; chebi:30089), C2H3O2, charge -1, SMILES CC(=O)[O-]
- a 1-O-alkyl-sn-glycerol (MNXM728899; chebi:15850), C3H7O3*, charge 0, SMILES [*]OC[C@@H](O)CO
- a 1-O-alkyl-2-acetyl-sn-glycerol (MNXM730083; chebi:16291), C5H9O4*, charge 0, SMILES [*]OC[C@H](CO)OC(C)=O
- H2O (WATER; mnx:WATER), H2O, charge 0, SMILES [H]O[H]
EC numbers: 3.1.1.71 (acetylalkylglycerol acetylhydrolase)

The same reaction in each source database:
- KEGG R04043 (2-acetyl-1-alkyl-sn-glycerol acetylhydrolase): 1-Alkyl-2-acetyl-sn-glycerol + H2O <=> 1-Alkyl-sn-glycerol + Acetate
- Rhea 11552: a 1-O-alkyl-2-acetyl-sn-glycerol + H2O = a 1-O-alkyl-sn-glycerol + acetate + H(+)
- ModelSEED rxn06567 (2-Acetyl-1-alkyl-sn-glycerol acetylhydrolase; 2-acetyl-1-alkyl-sn-glycerol acetylhydrolase; R04043; acetylalkylglycerol acetylhydrolase; alkylacetylglycerol acetylhydrolase): H2O + 1-Alkyl-2-acetyl-sn-glycerol = Acetate + H+ + 1-Alkyl-sn-glycerol
